UTP8 (SGD:S000003360)
Organism: Saccharomyces cerevisiae S288C
Type: Gene Ontology causal activity model

Annotated activities:
- UTP8 has U3 snoRNA binding [direct assay: PMID 12068309]
- UTP8 acts in positive regulation of transcription by RNA polymerase I [mutant phenotype: PMID 15489292]
- UTP8 acts in maturation of SSU-rRNA from tricistronic rRNA transcript (SSU-rRNA, 5.8S rRNA, LSU-rRNA) [mutant phenotype: PMID 12068309]
- UTP8 acts in tRNA export from nucleus [mutant phenotype: PMID 12794079]
- UTP8 has tRNA binding [direct assay: PMID 19370060]
Other statements:
- UTP8 (located in nucleolus) [direct assay: PMID 12068309]
- UTP8 (located in rDNA heterochromatin) [direct assay: PMID 15489292]
- UTP8 (part of 90S preribosome) [high throughput direct assay: PMID 12150911]
- UTP8 (part of small-subunit processome) [direct assay: PMID 12068309]
- UTP8 (part of t-UTP complex) [direct assay: PMID 17515605]